Relations of Homo sapiens FAM9C in Comparative Toxicogenomics Database, through Pathway Commons
Gene-to-gene relations here were derived automatically, often by joining two papers through a shared chemical. They need not mean that one gene acts on the other.

FAM9C has its state changed by ABCC1 [PMID 12018890, 23052202, 26598702]; AQP9 [PMID 15336539, 16968895, 19100828, 23563754, 25953102, 26598702]; CSF3 [PMID 22940758, 26598702]; SLC2A1 [PMID 17064664, 26598702].
FAM9C is affected by Arsenic Trioxide [PMID 26598702]; CGP 52608 [PMID 28238834]; benzo[a]pyrene [PMID 22316170]; silicon dioxide [PMID 25895662].
FAM9C is in a complex with RORA.